ZNF292 (zinc finger protein 292)
Signalling relations curated in SPIKE. Organism: Homo sapiens.

Upstream: ATM regulates (effect not stated) ZNF292 by phosphorylation [Matsuoka 2007, PMID 17525332]